Pathway: L-methionine biosynthesis via de novo pathway
Organism: Shewanella woodyi (strain ATCC 51908 / MS32)

Class: Amino-acid biosynthesis

Sub-pathway: O-succinyl-L-homoserine from L-homoserine
Step 1 of 1: Homoserine O-succinyltransferase, gene metAS (Swoo_3204), UniProt B1KMU6, EC 2.3.1.46
  L-homoserine + succinyl-CoA = O-succinyl-L-homoserine + CoA [RHEA:22008]
  Location: Cytoplasm
  Evidence for the pathway: by sequence model
